RHEA:65664: citrate(out) + 4 Na(+)(out) = citrate(in) + 4 Na(+)(in)

Participants:
- citrate [citrate(3−)] (outside): CHEBI:16947; formula C6H5O7, charge -3; SMILES O=C([O-])CC(O)(CC(=O)[O-])C(=O)[O-]
- 4 x Na(+) [sodium(1+)] (outside): CHEBI:29101; formula Na, charge 1; SMILES [Na+]
- citrate [citrate(3−)] (inside): CHEBI:16947; formula C6H5O7, charge -3; SMILES O=C([O-])CC(O)(CC(=O)[O-])C(=O)[O-]
- 4 x Na(+) [sodium(1+)] (inside): CHEBI:29101; formula Na, charge 1; SMILES [Na+]
Reaction SMILES (left to right): O=C([O-])CC(O)(CC(=O)[O-])C(=O)[O-].[Na+].[Na+].[Na+].[Na+]>>O=C([O-])CC(O)(CC(=O)[O-])C(=O)[O-].[Na+].[Na+].[Na+].[Na+]
Status: approved, transport across a membrane, chemically balanced.

Enzymes curated in Swiss-Prot (3 proteins, 3 organisms):
- Homo sapiens (Human): SLC13A5, Na(+)/citrate cotransporter (Q86YT5; experimental; PMID:12445824, PMID:12826022, PMID:26324167, PMID:26384929, PMID:30054523, PMID:33597751)
- Mus musculus (Mouse): Slc13a5, Na(+)/citrate cotransporter (Q67BT3; experimental; PMID:12826022, PMID:14656221, PMID:26324167)
- Rattus norvegicus (Rat): Slc13a5, Na(+)/citrate cotransporter (Q8CJ44; experimental; PMID:12177002, PMID:12826022, PMID:14656221)

Literature: PMID:12445824, PMID:33040525, PMID:12177002, PMID:12826022
